Organism: Homo sapiens
Source: DisGeNet, disease

Members (2):
1. RAB3GAP1, RAB3GAP2

Category: Martsolf syndrome